MNXR196786: reaction in the MetaNetX namespace

Reaction: D-glucose (MNXM1364061) + cyanidin 3-O-(6"-O-malyl-beta-D-glucoside) (MNXM1368269) = Cyanidin 3-O-glucoside (MNXM1371016) + 1-O-malyl-beta-D-glucose (MNXM147361)
Mass and charge balanced.
Compounds:
- D-glucose (MNXM1364061; chebi:4167), C6H12O6, charge 0, SMILES OC[C@H]1OC(O)[C@H](O)[C@@H](O)[C@@H]1O
- cyanidin 3-O-(6"-O-malyl-beta-D-glucoside) (MNXM1368269; seedM:cpd35033), C25H23O15, charge -1, SMILES O=C(C[C@@H](O)C(=O)[O-])OC[C@H]1O[C@@H](OC2=C(C3=CC=C(O)C(O)=C3)OC3=CC(O)=CC(=O)C3=C2)[C@H](O)[C@@H](O)[C@@H]1O
- Cyanidin 3-O-glucoside (MNXM1371016; seedM:cpd05511), C21H20O11, charge 0, SMILES O=C1C=C(O)C=C2OC(C3=CC=C(O)C(O)=C3)=C(O[C@@H]3O[C@H](CO)[C@@H](O)[C@H](O)[C@H]3O)C=C12
- 1-O-malyl-beta-D-glucose (MNXM147361; metacycM:CPD-15286), C10H15O10, charge -1, SMILES O=C(C[C@H](O)C(=O)[O-])O[C@@H]1O[C@H](CO)[C@@H](O)[C@H](O)[C@H]1O

The same reaction in each source database:
- ModelSEED rxn42377: Cyanidin 3-O-glucoside + 1-O-beta-D-malylglucose = D-Glucose + cpd35033
